Candidate Homo sapiens genes, from OCR of the figure and alias matching: GSK3B, ILK, CRB3, PALS1, PATJ, SRC, CTNNB1, FER, CDH2

Caption: As described in the text that the BTB in the testis is constituted by integral membrane proteins of the: (i) tight junction (TJ): occludins, claudins, tricellulin, JAMs, and CAR; (ii) desmosome-like junction: desmogleins, desmocollins; (iii) gap junction (GJ): connexins; and (iv) basal ES: N-cadherins, nectins. Each integral membrane protein is associated with its corresponding adaptors (e.g., ZOs, plakophilins, catenins, afadins), regulatory proteins (e.g., FAK, MAPKs, ILK, FER kinase), polarity proteins (e.g., Par, Pals1). All these protein complexes, in turn, attach to actin via actin-binding proteins (e.g., vinculin, afadin, espin) except for desmosome-like junction which uses intermediate filaments (e.g., vimentin) for attachment.
Paper: An intracellular trafficking pathway in the seminiferous epithelium regulating spermatogenesis: A biochemical and molecular perspective. C. Yan Cheng, et al. Crit Rev Biochem Mol Biol. ;44(5):245-263. PMC2758293, Figure 2
Pathway figure: An intracellular trafficking pathway in the seminiferous epithelium regulating spermatogenesis: A biochemical and molecular perspective
